Ortholog: RAS, dexamethasone-induced Ras-related protein 1
KEGG ortholog K07843
Symbol: RASD1

Pathways
- Circadian entrainment (map04713)
- Cushing syndrome (map04934)

Diseases
- Pituitary adenomas (H01102)
- Cushing syndrome (H01431)

Functional classification
- KEGG Orthology (KO) > Brite Hierarchies > Protein families: signaling and cellular processes > GTP-binding proteins
- GTP-binding proteins > Small (monomeric) G-proteins > Ras Family > RasD

Genes in model organisms
- Homo sapiens (human): RASD1
- Mus musculus (house mouse): Rasd1
- Rattus norvegicus (rat): Rasd1
- Danio rerio (zebrafish): rasd2b, rasd1

References
- Tu Y and Wu C. Cloning, expression and characterization of a novel human Ras-related protein that is regulated by glucocorticoid hormone. Biochim Biophys Acta 1489:452-6 (1999) doi:10.1016/S0167-4781(99)00197-9
